diacylglyceryl-N,N,N-trimethylhomoserine (18:3(9Z,12Z,15Z)/18:3(5Z,9Z,12Z)) (cpd30279) in ModelSEED biochemistry

Formed in:
- 2 NADH + O2 + 2 H+ + diacylglyceryl-N,N,N-trimethylhomoserine (18:2(9Z,12Z)/18:3(5Z,9Z,12Z)) <=> 2 H2O + 2 NAD + diacylglyceryl-N,N,N-trimethylhomoserine (18:3(9Z,12Z,15Z)/18:3(5Z,9Z,12Z)) (rxn34951)
Consumed in:
- 2 NADH + O2 + 2 H+ + diacylglyceryl-N,N,N-trimethylhomoserine (18:3(9Z,12Z,15Z)/18:3(5Z,9Z,12Z)) <=> 2 H2O + 2 NAD + diacylglyceryl-N,N,N-trimethylhomoserine (18:3(9Z,12Z,15Z)/18:4(5Z,9Z,12Z,15Z)) (rxn34953)